Gut microbiota metabolites influence tumor development by modulating signaling pathways
Faecalcrobiota metabolites: emerging insights into cancer radiotherapy outcomes. Yuzhuo Gao, et al. Front Microbiol. 2025;16(NA). PMC12488674, F1

Gut microbiota metabolites influence tumor development by modulating signaling pathways. (A) Mitogen-activated protein kinase (MAPK) pathway: Butyrate and DCA activate the MAPK pathway by promoting Extracellular regulating kinase (ERK) phosphorylation, whereas SCFAs and Kynruenic acid (KYNA) suppress this pathway by inhibiting ERK phosphorylation. (B) PI3K pathway: SCFAs activate the PI3K pathway via Protein Kinase B (Akt) phosphorylation. In contrast, KYNA inhibits it by suppressing Akt phosphorylation, and Uro A downregulates it through inhibition of both Akt phosphorylation and mammalian target of rapamycin complex 1 (mTORC1) complex activity. (C) Wnt pathway: Butyrate inhibits Wnt pathway activation by degrading β-catenin via the autophagy-lysosomal pathway, while Urolithin B (Uro B) promotes its degradation through the proteasomal pathway. Additionally, Uro B suppresses β-catenin nuclear translocation to further inhibit this pathway. (D) TLR4 pathway: LPS activates the downstream JNK pathway via TLR4 signaling. Uro A collectively inhibits the TLR4 pathway by: (1) blocking phosphorylation of ERK, p38, and JNK (MAPKs), (2) inhibiting phosphorylation of Akt and mTOR proteins, and (3) reducing Inhibitor of NF-κB kinase (IKK) activity

Automatic matches of the figure's words to Homo sapiens gene names (unchecked): PTEN, BAD, TLR4, APC, LBP, CD14, TRAF6
